O1c-O2b:*-Z:P1b-P1b
KEGG reaction class RC01239 (atom-type changes at the reaction centre, the different atoms and the matched atoms)

Substrate-product pairs
* AMP / Adenylyl selenate
* Adenosine 3',5'-bisphosphate / 3'-Phosphoadenylyl selenate

Reactions
* 2 Ferricytochrome c + Selenite + AMP <=> 2 Ferrocytochrome c + Adenylyl selenate (R04927)
* 3'-Phosphoadenylyl selenate + NADPH <=> Adenosine 3',5'-bisphosphate + Selenite + NADP+ + H+ (R04940)
